Text mining of the figure suggests these Homo sapiens genes: PREB, CD38, GC, PC

Caption: Expression of B cell maturation antigen on plasma cells. The stages of B cell differentiation take place in the bone marrow and Lymphnode. When memory cells differentiate into plasma cells, BCMA expression begins and is expressed on short-lived proliferating plasmablasts, and long-lived PCs, mature B-cells and malignant B cells which are much more pronounced in malignant cells. An example is multiple myeloma cells. BCMA isn’t critical for normal B-cell homeostasis but is required for the survival of long-lived PCs. induction of BCMA expression occurs with a BAFF-R decreasing during the differentiation of PCs. APRIL and BAFF are two ligands for BCMA, And BCMA has a closely related to calcium modulator and cyclophilin ligand interactor (TACI). In addition to binding to BCMA, these ligands bind to their receptors at the cell surface, triggering signaling pathways which promote the growth and survival of PCs and activate anti-apoptotic pathways. APRIL binds to sulfated side chains of heparin sulfate proteoglycan (HSPG) its binding site to bind to TACI and BCMA. APRIL/BCMA signaling pathway Increases the activity of malignant plasma cells. BCMA is converted to soluble BCMA (sBCMA) by the enzyme protease γ-secretase, sBCMA can interfere with signaling and the level of sBCMA is a marker for b cell involvement in some disease
Paper: B-cell maturation antigen targeting strategies in multiple myeloma treatment, advantages and disadvantages. Shirin Teymouri Nobari, et al. J Transl Med. 2022;20:82. PMC8832753, F1
Pathway figure: B-cell maturation antigen targeting strategies in multiple myeloma treatment, advantages and disadvantages
